Inositol phosphorylceramide, ceramide-1 (26C), yeast-specific (cpd15244) in ModelSEED biochemistry

formula C50H99NO11P, charge -1, mass 920.0

BiGG ipc126_SC

Formed in:
- 0.01 1-Phosphatidyl-myo-inositol + Ceramide-1 Sphinganine:n-C26:0) <=> 0.01 1,2-Diacylglycerol, yeast-specific + 0.01 Inositol phosphorylceramide, ceramide-1 (26C), yeast-specific (rxn09598)
Consumed in:
- GDP-mannose + 0.01 Inositol phosphorylceramide, ceramide-1 (26C), yeast-specific <=> GDP + H+ + 0.01 mannose-inositol phosphorylceramide, ceramide-1 (26C), yeast-specific (rxn09586)
- H2O + 0.01 Inositol phosphorylceramide, ceramide-1 (26C), yeast-specific <=> H+ + Inositol 1-phosphate + Ceramide-1 Sphinganine:n-C26:0) (rxn13327)